BORA
Organism: Homo sapiens
Identifier: Q6PGQ7
Protein name: Protein aurora borealis

Regulation collected from pathway and interaction resources:
PLK1 (Serine/threonine-protein kinase PLK1) inhibits (majority of sources) or activates BORA [BioGRID, HINT, IntAct, NCI-PID, PhosphoSite, REACH, RLIMS-P, SIGNOR, Sparser, Wang, iPTMnet; PMID 27721411, 18615013, 19596235, 32707033, 33961781, 35271311, 18378770, 18521620, 27504491]
CDK1 (Cyclin-dependent kinase 1) acts on BORA [PhosphoSite, REACH, Sparser, iPTMnet; PMID 18521620, 25742493, 26779436, 34759346]
ATR (Serine/threonine-protein kinase ATR) acts on BORA [PhosphoSite, REACH, iPTMnet; PMID 23592782, 24667170]
FGFR3 (Fibroblast growth factor receptor 3) acts on BORA [HPRD, PhosphoPoint, SPIKE; PMID 16169070, 17145710]
GSK3B (Glycogen synthase kinase-3 beta) activates BORA [PhosphoSite, SIGNOR, iPTMnet; PMID 23442801, 23970419]
CCNA2+CDK1 complex activates BORA [SIGNOR; PMID 29870721]
CCNB1+CDK1 complex activates BORA [SIGNOR; PMID 18521620]
CDK9 (Cyclin-dependent kinase 9) acts on BORA [ELM, PhosphoSite, iPTMnet; PMID 25742493]
E2F4 (Transcription factor E2F4) induces transcription of BORA [DoRothEA-A, ENCODE-proximal, HTRI, HTRIdb, PAZAR, ReMap, DoRothEA confidence A; PMID 15033491, 17531812]
AR (Androgen receptor) regulates transcription of BORA [HTRIdb; PMID 20610535]
E2F1 (Transcription factor E2F1) induces transcription of BORA [HTRI, HTRIdb, DoRothEA confidence D; PMID 15033491]
Phosphorylation at Ser41 by CDK1 [PhosphoSite]
Phosphorylation at Ser112 by CDK1 [PhosphoSite]
Phosphorylation at Ser137 by CDK1 [PhosphoSite]
Phosphorylation at Ser252 by CDK1 [PhosphoSite, REACH, Sparser; PMID 26779436, 34759346]
Phosphorylation at Ser274 by GSK3B [PhosphoSite, SIGNOR; PMID 23442801]
Phosphorylation at Ser278 by GSK3B [PhosphoSite, SIGNOR; PMID 23442801]
Phosphorylation at Ser325 by CDK9 [PhosphoSite]
Phosphorylation at Ser497 by PLK1 [NCI-PID, PhosphoSite, REACH, RLIMS-P, SIGNOR, Sparser; PMID 18378770, 18521620, 27504491]
Phosphorylation at Thr501 by PLK1 [NCI-PID, PhosphoSite, SIGNOR; PMID 18378770, 18521620]; ATR [PhosphoSite, REACH; PMID 24667170]
Binding partners, no direction known: BTRC [HINT, LMPID; PMID 18378770, 19615732]; FEZ1 [HPRD, SPIKE; PMID 16169070, 17145710]

Intercellular roles and location: intracellular